MNXR200282: reaction in the MetaNetX namespace

Reaction: (3R,4R,6E)-2,3-dihydroxy-4-methyloct-6-enoate + 2 a reduced ferredoxin [iron-sulfur] cluster + 2 H(+) + O2 = (3R,4R,6E)-3-hydroxy-4-methyl-2-oxooct-6-enoate + 2 an oxidized ferredoxin [iron-sulfur] cluster + 2 H2O
Mass and charge balanced.
Compounds:
- (3R,4R,6E)-2,3-dihydroxy-4-methyloct-6-enoate (MNXM1560012; metacycM:CPD-26320), C9H15O4, charge -1, SMILES C/C=C/C[C@@H](C)[C@@H](O)C(O)C(=O)[O-]
- a reduced ferredoxin [iron-sulfur] cluster (MNXM169; metacycM:Reduced-ferredoxins), Fe2S2*8, charge 1, SMILES [*][*][Fe+2]1([*][*])[S-2][Fe+3]([*][*])([*][*])[S-2]1
- H(+) (MNXM1; mnx:PROTON), H, charge 1, SMILES [H+]
- O2 (MNXM735438; chebi:15379), O2, charge 0, SMILES O=O
- (3R,4R,6E)-3-hydroxy-4-methyl-2-oxooct-6-enoate (MNXM1560013; metacycM:CPD-26321), C9H13O4, charge -1, SMILES C/C=C/C[C@@H](C)[C@@H](O)C(=O)C(=O)[O-]
- an oxidized ferredoxin [iron-sulfur] cluster (MNXM178; metacycM:Oxidized-ferredoxins), Fe2S2*8, charge 2, SMILES [*][*][Fe+3]1([*][*])[S-2][Fe+3]([*][*])([*][*])[S-2]1
- H2O (WATER; mnx:WATER), H2O, charge 0, SMILES [H]O[H]

The same reaction in each source database:
- MetaCyc RXN-23780: (3R,4R,6E)-2,3-dihydroxy-4-methyloct-6-enoate + dioxygen + 2 a reduced ferredoxin [iron-sulfur] cluster + 2 H+ => (3R,4R,6E)-3-hydroxy-4-methyl-2-oxooct-6-enoate + 2 an oxidized ferredoxin [iron-sulfur] cluster + 2 H2O
